ZDB-PUB-181012-7 MTH1 activity
Organism: Danio rerio, Homo sapiens
Type: Gene Ontology causal activity model

Activities:
1. hydrolase activity, acting on acid anhydrides, in phosphorus-containing anhydrides, enabled by nudt1 [PMID 30304478]
   input: 6-O-methylguanine [PMID 30304478]
2. hydrolase activity, acting on acid anhydrides, in phosphorus-containing anhydrides, enabled by NUDT1 [PMID 30304478]
   input: 6-O-methylguanine [PMID 30304478]

Gene products: NUDT1, nudt1